Automatic matches of the figure's words to Homo sapiens gene names (unchecked): MTOR, GSK3A, GSK3B

Caption: Activation of ERK1/2-related signaling and the mTOR/P70S6K/S6 axis favors the progression of cardiac hypertrophy. Akt-induced phosphyrylation of GSK-3α/β inhibits its activity, thereby nullifying its anti-hypertrophic effect. Akt-induced phosphorylation of FOXOs also inhibits ist activity, negating its effects on activation of atrogin-1 and MuRF1, which results in decreased protein breakdown (atrophy). These multiple signaling scenarios likely contribute to the pathogenesis of cardiac hypertrophy and/or the anti-atrophic effect following sustained βAR stimulation. “→” represents activation, “⊣” represents inhibition. Solid lines represent data supplied by our study, and dotted lines represent hyperthetical schematics.
Paper: β-Adrenergic Receptor-PI3K Signaling Crosstalk in Mouse Heart: Elucidation of Immediate Downstream Signaling Cascades. Weizhi Zhang, et al. PLoS One. 2011;6(10):e26581. PMC3197531, Figure 12
Pathway figure: Beta-Adrenergic Receptor-PI3K Signaling Crosstalk in Mouse Heart: Elucidation of Immediate Downstream Signaling Cascades
